Organism: Edwardsiella ictaluri (strain 93-146)

Member: tRNA sulfurtransferase, gene thiI (NT01EI_1065), UniProt C5BCI2, EC 2.8.1.4
  [ThiI sulfur-carrier protein]-S-sulfanyl-L-cysteine + a uridine in tRNA + 2 reduced [2Fe-2S]-[ferredoxin] + ATP + H(+) = [ThiI sulfur-carrier protein]-L-cysteine + a 4-thiouridine in tRNA + 2 oxidized [2Fe-2S]-[ferredoxin] + AMP + diphosphate [RHEA:24176]
  [ThiS sulfur-carrier protein]-C-terminal Gly-Gly-AMP + S-sulfanyl-L-cysteinyl-[cysteine desulfurase] + AH2 = [ThiS sulfur-carrier protein]-C-terminal-Gly-aminoethanethioate + L-cysteinyl-[cysteine desulfurase] + A + AMP + 2 H(+) [RHEA:43340]
  Location: Cytoplasm
  Evidence for the pathway: by sequence model

Pathway: thiamine diphosphate biosynthesis (cofactor biosynthesis) in Edwardsiella ictaluri (strain 93-146).
